Organism: Homo sapiens
Source: PhosphoSitePlus regulatory sites

Modified sites with a known effect (6):
- Y656 phosphorylation: SGGRFRLyFCVDRGA | process: cell cycle regulation; carcinogenesis, induced; cell growth, induced | PMID 35550247
- Y779 phosphorylation: DNDSESDyMFMAPGA | function: molecular association, regulation | process: cell cycle regulation; carcinogenesis, induced; cell growth, induced; signaling pathway regulation | protein binding: EBNA1BP2 (induced); PIK3R2 (induced) | note: induces the PI3K-AKT signaling pathway | PMID 35550247
- Y828 phosphorylation: GQNDNSEyVPMLPGK | process: cell cycle regulation; carcinogenesis, induced; cell growth, induced | PMID 35550247
- Y847 phosphorylation: GLDKEVSyNWDPKDA | function: molecular association, regulation | process: cell cycle regulation; carcinogenesis, induced; cell growth, induced | protein binding: EBNA1BP2 (induced) | PMID 35550247
- S859 phosphorylation: KDAASKPsGEGSFSK | function: protein degradation; molecular association, regulation; ubiquitination | process: carcinogenesis, altered; cell growth, inhibited; signaling pathway regulation | protein binding: CHIP (induced) | PMID 30026872
- Y921 phosphorylation: EADSSSDyVNMDFTK | function: molecular association, regulation | process: cell cycle regulation; carcinogenesis, induced; cell growth, induced | protein binding: GRB2 (induced); PLCG1 (induced); EBNA1BP2 (induced); PIK3R1 (induced) | PMID 15316024; 35550247

Protein: IRS4 (insulin receptor substrate 4)
Protein type: Adaptor/scaffold
UniProt: O14654
